Reaction: 3 H(+) (MNXM1) + 2,4-dinitrotoluene (MNXM5441) + 3 NADPH (MNXM738702) = 5-nitro-o-toluidine (MNXM5456) + 3 NADP(+) (MNXM5) + 2 H2O (WATER)
Mass and charge balanced.

The same reaction in each source database:
- KEGG: 2,4-Dinitrotoluene + 3 NADPH + 3 H+ <=> 2-Amino-4-nitrotoluene + 3 NADP+ + 2 H2O
- ModelSEED: 3 NADPH + 3 H+ + 2,4-DNT = 2 H2O + 3 NADP + 2-Amino-4-nitrotoluene

Names: R09241
EC numbers: 1.7.1.-
Source identifiers: KEGG R09241, ModelSEED rxn16103
MetaNetX MNXR112678
